Pathway figure: Molecular mechanisms of SIRT1 and SIRT2 in CRC pathogenesis
Paper: Research progress on sirtuin family genes in colorectal cancer. Tong Liu, et al. Front Oncol. 2025;15(NA). PMC12500561, F1
Candidate Homo sapiens genes, from OCR of the figure and alias matching: NCAPD2, NAMPT, SIRT1, SNHG15, SUN2, BDNF, ACOX1, CD24, SIRT2, IDH1, AK1, EGFR, STAT3, VEGFA, CSN2

Caption: Molecular mechanisms of SIRT1 and SIRT2 in CRC pathogenesis. (A) NCAPD2 inhibits SIRT1, promoting apoptosis and cell cycle arrest. Downregulation of miR-34a upregulates SIRT1, which suppresses the NF-κB/B7-H3/TNF-α axis to facilitate immune evasion. The lncRNAs SNHG15 and SUN2 interact with SIRT1 to promote CRC proliferation, migration, and invasion while inhibiting apoptosis. (B) SIRT2 promotes angiogenesis and glucose metabolism via STAT3 and AKT signalling. Downregulation of SIRT2 inhibits the NF-κB and MEK/ERK pathways, suppressing proliferation, migration, and chemoresistance. Legend: Red upwards arrows: Target upregulation or activation; Red downwards arrows: Target downregulation or inhibition; Black arrows: Promotion or activation; Red blunt ends: Inhibition
